disparlure
Mus musculus, Comparative Toxicogenomics Database, MeSH C001150

Interactions in context:
- disparlure promotes the reaction [EPHX1 protein results in increased metabolism of cholesterol alpha-oxide] (PMID 2043152)
